Possible Homo sapiens genes, matched automatically to the figure's text: TF, ZEB1, SHH, HEY1, AN

Caption: (A) Simplified version of the EMT network model of Steinway et al. The network includes multiple pathways, TFs, and crosstalks that are known to be involved in EMT and are used in multiple mathematical models reviewed here. (B) The model has an epithelial E and a mesenchymal M stable steady state in the absence of external signals. The colored valleys illustrate the attractor landscape. (C, D) External signals or attractor control interventions such as stable motif (SM) control or feedback vertex set (FVS) control, described in detail in the next section and , can modify the attractor landscape so that only the E or M state is a stable steady state. (E) Hybrid epithelial/mesenchymal states arise in the model under certain perturbations (e.g. combined TGFβ induction and SMAD KO). (F) A signaling pathway can underlie the EMT decision making process through a noncanonical TF (blue edges and node outlines) and bypassing the canonical (known) TF core.
Paper: Towards control of cellular decision-making networks in the epithelial-to-mesenchymal transition. Jorge Gómez Tejeda Zañudo, et al. Phys Biol. 2019 Mar 7;16(3):031002-031002. PMC6405305, Figure 4
Pathway figure: Network modeling of the epithelial-to-mesenchymal transition (EMT)
